Organism: Homo sapiens
Source: DisGeNet, disease

Members (32):
- AHNAK, ANKRD55, BTG2, CD28, CDK6, CDKN1B, CREM, CX3CR1, CYCS, EGFR, EPPK1, FRMD3, GADD45A, GSTM1, GSTM3, HBA2, HBB, HBD, HBG1, INTS13, ITGB2, KRT17, NT5C3A, OSM, PTGER4, RAB11A, RPA1, RSU1, SERPINB9, TGM1, TOB1, ZNF683

Category: Chloracne